An enzyme class
Reactions measured:
- ATP <-> Diphosphate + 3',5'-Cyclic AMP

EC 4.6.1.1, adenylate cyclase (SABIO-RK enzyme)
Other names: ATP diphosphate-lyase (cyclizing; 3',5'-cyclic-AMP-forming); adenylylcyclase; adenyl cyclase; 3',5'-cyclic AMP synthetase; ATP diphosphate-lyase (cyclizing)
Class: Lyases > Phosphorus-oxygen lyases > Phosphorus-oxygen lyases